Clindamycin
Homo sapiens, Comparative Toxicogenomics Database, MeSH D002981

Clindamycin results in increased expression of mRNA:
- CYP3A4 (PMID 18505790)
- MMP13 (PMID 20338993)

Clindamycin affects the expression of mRNA:
- HLA-DRB1, HLA-E (PMID 25811541)

Interactions in context:
- Clindamycin results in increased expression of and results in increased activity of CYP3A4 protein (PMID 18505790)

Effects on cell and tissue processes:
- Clindamycin affects cell chemotaxis, in Neutrophils (PMID 8300250)
- Clindamycin inhibits the reaction [N-Formylmethionine Leucyl-Phenylalanine results in increased leukocyte chemotaxis], in Neutrophils (PMID 6318656)
